Organism: Gallus gallus (Chicken)

Sub-pathway: malonyl-CoA from acetyl-CoA
Step 1 of 1: Acetyl-CoA carboxylase, gene ACAC, UniProt P11029, EC 6.4.1.2, 6.3.4.14
  hydrogencarbonate + acetyl-CoA + ATP = malonyl-CoA + ADP + phosphate + H(+) [RHEA:11308]
  N(6)-biotinyl-L-lysyl-[protein] + hydrogencarbonate + ATP = N(6)-carboxybiotinyl-L-lysyl-[protein] + ADP + phosphate + H(+) [RHEA:13501]
  Cofactors: biotin, Mn(2+)
  Regulation: By phosphorylation.
  Location: Cytoplasm

Pathway: malonyl-CoA biosynthesis (lipid metabolism) in Gallus gallus (Chicken).
